EC 1.17.3.2: xanthine oxidase

Other names: hypoxanthine oxidase; hypoxanthine-xanthine oxidase; Schardinger enzyme; xanthine oxidoreductase
Class: Oxidoreductases (EC 1.-.-.-) > Acting on CH or CH2 groups (EC 1.17.-.-) > With oxygen as acceptor (EC 1.17.3.-)
Reaction catalysed:
- xanthine + O2 + H2O = urate + H2O2
Rhea reactions: xanthine + O2 + H2O = urate + H2O2 (RHEA:21132); hypoxanthine + O2 + H2O = xanthine + H2O2 (RHEA:68012); 6,8-dihydroxypurine + O2 + H2O = urate + H2O2 (RHEA:68028)
Comments:
- Also oxidizes hypoxanthine, some other purines and pterins, and aldehydes, but is distinct from EC 1.2.3.1.
- Under some conditions the product is mainly superoxide rather than peroxide: R-H + H2O + 2 O2 = ROH + 2 O2(.-) + 2 H(+).
- The mammallian enzyme predominantly exists as an NAD-dependent dehydrogenase (EC 1.17.1.4).
- During purification the enzyme is largely converted to the O2-dependent xanthine oxidase form (EC 1.17.3.2).
- The conversion can be triggered by several mechanisms, including the oxidation of cysteine thiols to form disulfide bonds (which can be catalyzed by EC 1.8.4.7 in the presence of glutathione disulfide) or limited proteolysis, which results in irreversible conversion.
- The conversion can also occur in vivo.
- Formerly EC 1.1.3.22 and EC 1.2.3.2.
Cofactors recorded on its proteins: [2Fe-2S] cluster (6), FAD (6), Mo-molybdopterin (6)

Swiss-Prot proteins (6 in 6 organisms):
- Bos taurus (Bovine): XDH (P80457)
- Felis catus (Cat) (Felis silvestris catus): XDH (Q9MYW6)
- Gallus gallus (Chicken): XDH (P47990)
- Homo sapiens (Human): XDH (P47989)
- Mus musculus (Mouse): Xdh (Q00519)
- Rattus norvegicus (Rat): Xdh (P22985)
